Text mining of the figure suggests these Homo sapiens genes: SLC2A1, PHGDH, PSAT1, SLC1A5, CTH, CBS, PSPHP1, SLC6A14, NDUFA13
Text mining of the figure suggests these Mus musculus genes: Slc2a1, Phgdh, Psat1, Slc1a5, Cth, gs, Gs, Cbs, thf, ci, Slc6a14

Caption: Serine metabolism is involved in drug resistance in cancer cells. Serine is synthesized de novo through the serine synthesis pathway. The glycolytic intermediate 3-PG is converted to 3-PHP by PHGDH. PSAT1 then catalyzes 3-PHP to 3-PS, which is, in turn, dephosphorylated to serine by PSPH. Serine also directly enters the cytosol through plasma membrane serine transporters, such as SLC1A4 and SLC6A14. Serine is converted to glycine by the reaction of SHMT, donating a carbon group to tetrahydrofolate and initiating one-carbon metabolism. During the methionine cycle, which is a tightly linked folate cycle, SAH is converted into homocysteine, which contributes to the transsulfuration pathway for glutathione synthesis. 3-PG: 3-phospho-glycerate; 3-PHP: 3-phospho-hydroxypyruvate; 3-PS: 3-phospho-serine; γ-Glu-Cys: gamma-glutamylcysteine; PHGDH: phosphoglycerate dehydrogenase; PSAT1: phosphoserine aminotransferase 1; PSPH: phosphoserine phosphatase; SHMT: serine hydroxymethyltransferase; CBS: cystathionine-β-synthase; CTH: cystathionase; GCL: glutamylcysteine ligase; GS: glutathione synthase; THF: tetrahydrofolate; SAM: S-adenosyl methionine; SAH: S-adenosyl homocysteine; HCys: homocysteine.
Paper: Amino Acid Metabolism in Cancer Drug Resistance. Hee-Chan Yoo, et al. Cells. 2022 Jan;11(1):140. PMC8750102, F6
Pathway figure: Amino Acid Metabolism in Cancer Drug Resistance
